SNF12 (SGD:S000005306)
GO-CAM causal activity model. Organism: Saccharomyces cerevisiae S288C.

Annotated activities:
- SNF12 acts in positive regulation of transcription by RNA polymerase II [PMID 8804308]
- SNF12 acts in positive regulation of transcription by RNA polymerase II (part of cellular response to amino acid starvation) [PMID 10549298]
Other statements:
- SNF12 (located in cytosol) [PMID 22932476]
- SNF12 (located in nucleus) [PMID 22932476]
- SNF12 (part of SWI/SNF complex) [PMID 8127913]